Pathway figure: COLORECTAL CANCER
Paper: COLORECTAL CANCER. Ernst J. Kuipers, et al. Nat Rev Dis Primers. ;1:15065-15065. PMC4874655, F3
Text mining of the figure suggests these Homo sapiens genes: APC, NRAS, KRAS, SMAD4, TP53, BRAF, ERBB2, ERBB3, LRP5, PTEN, TGFBR2, FZD10, CTNNB1

Caption: Currently, two discrete normal colon to colorectal cancer sequences have been identified. Both sequences involve the progression of normal colon epithelial cells to aberrant crypt foci, followed by early and advanced polyps with subsequent progression to early cancer and then advanced cancer. The ‘classic’ or traditional pathway (top) involves the development of tubular adenomas that can progress to adenocarcinomas. An alternate pathway (bottom) involves serrated polyps and their progression to serrated colorectal cancer has been described in the last 5–10 years. The genes mutated or epigenetically altered are indicated in each sequence; some genes are shared between the two pathways whereas others are unique (for example, BRAF mutations and CpG Island Methylator Phenotype (CIMP) only occur in the serrated pathway). The signalling pathways deregulated during the progression sequence are also shown, with the width of the arrow reflecting the significance of the signalling pathway in tumour formation.APC, adenomatous polyposis coli; CIN, chromosomal instability; CTNNB1, catenin-β1; FAM123B, family with sequence similarity 123B (also known as AMER1); FZD10, frizzled class receptor 10; LRP5, low-density lipoprotein receptor-related protein 5; MAPK, mitogen-activated protein kinase; MSI, microsatellite instability; PI3K, phosphatidylinositol 3-kinase; PI3KCA, phosphatidylinositol-4,5-bisphosphate 3-kinase catalytic subunit-α; PTEN, phosphatase and tensin homologue; SFRP, secreted frizzled-related protein; SMAD4, SMAD family member 4; TGFβ, transforming growth factor-β; TGFBR2, TGFβ _receptor 2.Figure adapted from , Nature Publishing Group.
